Organism: Homo sapiens

Regulation collected from pathway and interaction resources:
- Binding partners, no direction known: DTNB [HPRD, SPIKE; PMID 16189514, 17145710]; FOXP2 [HuRI, IntAct; PMID 25416956, 32296183]

Intercellular roles and location: intracellular

Target: TSACC
Identifier: Q96A04
Protein name: TSSK6-activating co-chaperone protein